# Cd99
Organism: Mus musculus
Protein name: CD99 antigen

Ligands in cell-cell communication lists:
1. Cd99 (CD99 antigen): listed by Baccin 2020, CellChatDB v2; CD99 signalling; cell-cell contact; KEGG: mmu04514; membrane ligand; curators' verdict: correct